Koduru2022 - Leuconostoc mesenteroides subsp. mesenteroides ATCC 8293 (BioModels MODEL2311240001): Histidine metabolism
Organism: Leuconostoc mesenteroides subsp. mesenteroides ATCC 8293
10 reactions and 11 genes.

reaction | equation | compartment | EC | gene rule | PMID
ATP phosphoribosyltransferase | Adenosine triphosphate + 5-Phospho-alpha-D-ribose 1-diphosphate → Diphosphate + 1-(5-Phosphoribosyl)-ATP | cytoplasm | 2.4.2.17 | hisG | -
phosphoribosyl-ATP pyrophosphatase | Water + 1-(5-Phosphoribosyl)-ATP → Proton + Diphosphate + 1-(5-Phosphoribosyl)-AMP | cytoplasm | 3.6.1.31 | hisE | -
phosphoribosyl-AMP cyclohydrolase | Water + 1-(5-Phosphoribosyl)-AMP → 1-(5-Phosphoribosyl)-5-imidazole-4-carboxamide | cytoplasm | 3.5.4.19 | hisI | -
1-(5-phosphoribosyl)-5-[(5-phosphoribosylamino)methylideneamino)imidazole-4-carboxamide isomerase | 1-(5-Phosphoribosyl)-5-imidazole-4-carboxamide → 5--1-(5-phosphoribosyl)imidazole-4-carboxamide | cytoplasm | 5.3.1.16 | hisA | -
Imidazole glycerol phosphate synthase | L-Glutamine + 5--1-(5-phosphoribosyl)imidazole-4-carboxamide → 5-Amino-1-(5-Phospho-D-ribosyl)imidazole-4-carboxamide + D-erythro-1-(Imidazol-4-yl)glycerol 3-phosphate + L-Glutamate + Proton | cytoplasm | 4.1.3.-, 2.4.2.- | hisF and hisH | -
imidazoleglycerol-phosphate dehydratase | D-erythro-1-(Imidazol-4-yl)glycerol 3-phosphate → Water + 3-(Imidazol-4-yl)-2-oxopropyl phosphate | cytoplasm | 4.2.1.19 | hisB | -
histidinol-phosphate transaminase | L-Glutamate + 3-(Imidazol-4-yl)-2-oxopropyl phosphate → 2-Oxoglutarate + L-Histidinol phosphate | cytoplasm | 2.6.1.9 | hisC | -
histidinol-phosphatase | Water + L-Histidinol phosphate → L-Histidinol + Phosphate | cytoplasm | 3.1.3.15 | hisJ | -
histidinol dehydrogenase | Water + L-Histidinol + 2 Nicotinamide adenine dinucleotide ⇌ 3 Proton + L-Histidine + 2 Nicotinamide adenine dinucleotide - reduced | cytoplasm | 1.1.1.23 | hisD | -
N Formimino L glutamate formiminohydrolase | N-Formimidoyl-L-glutamate + Water → Formamide + L-Glutamate | cytoplasm | 3.5.3.8 | purH | -

Genes: hisD, hisG, hisC, hisJ, hisI, hisE, hisF, hisH, hisB, hisA, purH